Left side:
- a dipeptide [dipeptide zwitterion] (outside): CHEBI:90799; formula C4H6N2O3R2, charge 0; SMILES *C([NH3+])C(=O)NC(*)C(=O)[O-]
- 2 x H(+) [hydron] (outside): CHEBI:15378; formula H, charge 1; SMILES [H+]
Right side:
- a dipeptide [dipeptide zwitterion] (inside): CHEBI:90799; formula C4H6N2O3R2, charge 0; SMILES *C([NH3+])C(=O)NC(*)C(=O)[O-]
- 2 x H(+) [hydron] (inside): CHEBI:15378; formula H, charge 1; SMILES [H+]
Reaction SMILES (left to right): *C([NH3+])C(=O)NC(*)C(=O)[O-].[H+].[H+]>>*C([NH3+])C(=O)NC(*)C(=O)[O-].[H+].[H+]
Status: approved, transport across a membrane, chemically balanced.

Enzymes curated in Swiss-Prot (5 proteins, 5 organisms):
- Danio rerio (Zebrafish) (Brachydanio rerio): slc15a2, Solute carrier family 15 member 2 (B0S6T2; physiological direction left-to-right; experimental; PMID:16317081)
- Homo sapiens (Human): SLC15A2, Solute carrier family 15 member 2 (Q16348; physiological direction left-to-right; experimental; PMID:16434549, PMID:18367661)
- Mus musculus (Mouse): Slc15a2, Solute carrier family 15 member 2 (Q9ES07; physiological direction left-to-right; experimental; PMID:11027540, PMID:29784761)
- Oryctolagus cuniculus (Rabbit): SLC15A2, Solute carrier family 15 member 2 (P46029; physiological direction left-to-right; experimental; PMID:8552623)
- Rattus norvegicus (Rat): Slc15a2, Solute carrier family 15 member 2 (Q63424; physiological direction left-to-right; experimental; PMID:15056281, PMID:34433568, PMID:8639691, PMID:9915809)

Literature: PMID:9915809

These participants make up RHEA:76179: a dipeptide(out) + 2 H(+)(out) = a dipeptide(in) + 2 H(+)(in)
General form of 4 reaction(s):
- glycyl-L-leucine(out) + 2 H(+)(out) = glycyl-L-leucine(in) + 2 H(+)(in) (RHEA:76167)
- glycyl-L-lysine(out) + 2 H(+)(out) = glycyl-L-lysine(in) + 2 H(+)(in) (RHEA:76171)
- L-alanyl-L-alanine(out) + 2 H(+)(out) = L-alanyl-L-alanine(in) + 2 H(+)(in) (RHEA:76183)
- carnosine(out) + 2 H(+)(out) = carnosine(in) + 2 H(+)(in) (RHEA:76191)
